Possible Homo sapiens genes, matched automatically to the figure's text: GCH1, LPCAT3, HMGCR, POR, SLC3A2, GPX4, SLC7A11, TF

Caption: Molecular mechanisms of ferroptosis in breast cancer. lipid peroxidation leads to ferroptosis. PUFA is catalyzed by LPCAT3, ACSL4 and LOX to generate PUFA-PLOOH, which induces ferroptosis. In addition, PUFAs also promote ferroptosis through POR-mediated conversion to lipid peroxides. The MVA pathway suppresses ROS by regulating Sec-tRNA and CoQ10. The iron mediates ferroptosis. FPN regulates the intracellular iron level by converting Fe2+ to extracellular iron. TF binds to the TFR to convert Fe3+ to Fe2+ and enter cells. Free Fe2+ then induces the lipid ROS production by Fenton reaction.
Paper: Targeting ferroptosis, the achilles’ heel of breast cancer: A review. Yang Liu, et al. Front Pharmacol. 2022;13:1036140. PMC9709426, F1
Pathway figure: Targeting ferroptosis, the achilles’ heel of breast cancer: A review
